RHEA:86251: an N-acetyl-beta-D-galactosaminyl derivative + UDP-N-acetyl-alpha-D-galactosamine = an N-acetyl-alpha-D-galactosaminyl-(1->4)-N-acetyl-beta-D-galactosaminyl derivative + UDP + H(+)

Left side:
- an N-acetyl-beta-D-galactosaminyl derivative [N-acetyl-β-D-galactosaminide]: CHEBI:28451; formula C8H14NO6R, charge 0; SMILES *O[C@@H]1O[C@H](CO)[C@H](O)[C@H](O)[C@H]1NC(C)=O
- UDP-N-acetyl-alpha-D-galactosamine [UDP-N-acetyl-α-D-galactosamine(2−)]: CHEBI:67138; formula C17H25N3O17P2, charge -2; SMILES CC(=O)N[C@H]1[C@@H](OP(=O)([O-])OP(=O)([O-])OC[C@H]2O[C@@H](n3ccc(=O)[nH]c3=O)[C@H](O)[C@@H]2O)O[C@H](CO)[C@H](O)[C@@H]1O
Right side:
- an N-acetyl-alpha-D-galactosaminyl-(1->4)-N-acetyl-beta-D-galactosaminyl derivative [N-acetyl-α-D-galactosaminyl-(1→4)-N-acetyl-β-D-galactosaminide]: CHEBI:235468; formula C16H27N2O11R, charge 0; SMILES *O[C@@H]1O[C@H](CO)[C@H](O[C@H]2O[C@H](CO)[C@H](O)[C@H](O)[C@H]2NC(C)=O)[C@H](O)[C@H]1NC(C)=O
- UDP [UDP(3−)]: CHEBI:58223; formula C9H11N2O12P2, charge -3; SMILES O=c1ccn([C@@H]2O[C@H](COP(=O)([O-])OP(=O)([O-])[O-])[C@@H](O)[C@H]2O)c(=O)[nH]1
- H(+) [hydron]: CHEBI:15378; formula H, charge 1; SMILES [H+]
Reaction SMILES (left to right): *O[C@@H]1O[C@H](CO)[C@H](O)[C@H](O)[C@H]1NC(C)=O.CC(=O)N[C@H]1[C@@H](OP(=O)([O-])OP(=O)([O-])OC[C@H]2O[C@@H](N3C=CC(=O)NC3=O)[C@H](O)[C@@H]2O)O[C@H](CO)[C@H](O)[C@@H]1O>>*O[C@@H]1O[C@H](CO)[C@H](O[C@H]2O[C@H](CO)[C@H](O)[C@H](O)[C@H]2NC(C)=O)[C@H](O)[C@H]1NC(C)=O.O=C1C=CN([C@@H]2O[C@H](COP(=O)([O-])OP(=O)([O-])[O-])[C@@H](O)[C@H]2O)C(=O)N1.[H+]
Status: approved, chemically balanced.
Gene Ontology function: GO:0035248 alpha-1,4-N-acetylgalactosaminyltransferase activity
General form of 1 reaction(s):
- a beta-D-GalNAc-(1->4)-beta-D-GlcNAc-(1->3)-beta-D-Man-(1->4)-beta-D-Glc-(1<->1)-Cer + UDP-N-acetyl-alpha-D-galactosamine = an alpha-D-GalNAc-(1->4)-beta-D-GalNAc-(1->4)-beta-D-GlcNAc-(1->3)-beta-D-Man-(1->4)-beta-D-Glc-(1<->1)-Cer + UDP + H(+) (RHEA:86255)

Enzymes curated in Swiss-Prot (2 proteins, 1 organisms):
- Drosophila melanogaster (Fruit fly): alpha4GT2, Alpha1,4-N-acetylgalactosaminyltransferase 2 (Q9VBL5; physiological direction left-to-right; experimental; PMID:17498683); alpha4GT1, Alpha1,4-N-acetylgalactosaminyltransferase 1 (Q9VQK4; physiological direction left-to-right; experimental; PMID:15130086, PMID:17498683)

Literature: PMID:15130086, PMID:17498683
